Stress Response (pathway)

ModelSEED model template for fungi. Each reaction is followed by the functional roles that bring it into a model.

H2O + NG,NG-Dimethyl-L-arginine => Citrulline + (CH3)2NH (rxn01819; conditional)
  requires: NG,NG-dimethylarginine dimethylaminohydrolase 1 (EC 3.5.3.18)
H2O + D-O-Phosphoserine => Phosphate + D-Serine (rxn02046; conditional)
  requires: Phosphoserine phosphatase rsbX (EC 3.1.3.3)
NADH + 2 O2 + 2 NO <=> NAD + H+ + 2 Nitrate (rxn03990; conditional)
  requires: Flavohemoprotein (Hemoglobin-like protein) (Flavohemoglobin) (Nitric oxide dioxygenase) (EC 1.14.12.17)
NADPH + 2 O2 + 2 NO <=> NADP + H+ + 2 Nitrate (rxn03991; conditional)
  requires: Flavohemoprotein (Hemoglobin-like protein) (Flavohemoglobin) (Nitric oxide dioxygenase) (EC 1.14.12.17)
H2O + 1-dodecanoyl-sn-glycerol 3-phosphate <=> H+ + Glycerol-3-phosphate + ddca (rxn08796; conditional)
  requires: Lysophospholipase (EC 3.1.1.5) OR Lysophospholipase L2 (EC 3.1.1.5)
H2O + 1-tetradecanoyl-sn-glycerol 3-phosphate <=> H+ + Glycerol-3-phosphate + Myristic acid (rxn08797; conditional)
  requires: Lysophospholipase (EC 3.1.1.5) OR Lysophospholipase L2 (EC 3.1.1.5)
H2O + 1-tetradec-7-enoyl-sn-glycerol 3-phosphate => 2 H+ + Glycerol-3-phosphate + tetradecenoate (rxn08798; conditional)
  requires: Lysophospholipase (EC 3.1.1.5) OR Lysophospholipase L2 (EC 3.1.1.5)
H2O + 1-hexadecanoyl-sn-glycerol 3-phosphate <=> 2 H+ + Glycerol-3-phosphate + Palmitate (rxn08799; conditional)
  requires: Lysophospholipase (EC 3.1.1.5) OR Lysophospholipase L2 (EC 3.1.1.5)
H2O + 1-hexadec-9-enoyl-sn-glycerol 3-phosphate <=> 2 H+ + Glycerol-3-phosphate + hexadecenoate (rxn08800; conditional)
  requires: Lysophospholipase (EC 3.1.1.5) OR Lysophospholipase L2 (EC 3.1.1.5)
H2O + 1-octadecanoyl-sn-glycerol 3-phosphate <=> H+ + Glycerol-3-phosphate + ocdca (rxn08801; conditional)
  requires: Lysophospholipase (EC 3.1.1.5) OR Lysophospholipase L2 (EC 3.1.1.5)
H2O + 1-octadec-11-enoyl-sn-glycerol 3-phosphate <=> 2 H+ + Glycerol-3-phosphate + octadecenoate (rxn08802; conditional)
  requires: Lysophospholipase (EC 3.1.1.5) OR Lysophospholipase L2 (EC 3.1.1.5)
H2O + 1-Acyl-sn-glycero-3-phosphoethanolamine dodecanoyl <=> H+ + Glycerophosphoethanolamine + ddca (rxn08803; conditional)
  requires: Lysophospholipase (EC 3.1.1.5) OR Lysophospholipase L2 (EC 3.1.1.5)
H2O + 1-Acyl-sn-glycero-3-phosphoethanolamine tetradecanoyl <=> H+ + Glycerophosphoethanolamine + Myristic acid (rxn08804; conditional)
  requires: Lysophospholipase (EC 3.1.1.5) OR Lysophospholipase L2 (EC 3.1.1.5)
H2O + 1-Acyl-sn-glycero-3-phosphoethanolamine tetradec-7-enoyl <=> H+ + Glycerophosphoethanolamine + tetradecenoate (rxn08805; conditional)
  requires: Lysophospholipase (EC 3.1.1.5) OR Lysophospholipase L2 (EC 3.1.1.5)
H2O + 1-Acyl-sn-glycero-3-phosphoethanolamine hexadecanoyl <=> H+ + Palmitate + Glycerophosphoethanolamine (rxn08806; conditional)
  requires: Lysophospholipase (EC 3.1.1.5) OR Lysophospholipase L2 (EC 3.1.1.5)
H2O + 1-Acyl-sn-glycero-3-phosphoethanolamine hexadec-9-enoyl <=> H+ + Glycerophosphoethanolamine + hexadecenoate (rxn08807; conditional)
  requires: Lysophospholipase (EC 3.1.1.5) OR Lysophospholipase L2 (EC 3.1.1.5)
H2O + H+ + L-2-Lysophosphatidylethanolamine => Glycerophosphoethanolamine + ocdca (rxn08808; conditional)
  requires: Lysophospholipase (EC 3.1.1.5) OR Lysophospholipase L2 (EC 3.1.1.5)
H2O + L-2-Lysophosphatidylethanolamine <=> H+ + Glycerophosphoethanolamine + octadecenoate (rxn08809; conditional)
  requires: Lysophospholipase (EC 3.1.1.5) OR Lysophospholipase L2 (EC 3.1.1.5)
H2O + 1-Acyl-sn-glycero-3-phosphoglycerol dodecanoyl <=> H+ + ddca + Glycerophosphoglycerol (rxn08810; conditional)
  requires: Lysophospholipase (EC 3.1.1.5) OR Lysophospholipase L2 (EC 3.1.1.5)
H2O + 1-Acyl-sn-glycero-3-phosphoglycerol tetradecanoyl <=> H+ + Glycerophosphoglycerol + Myristic acid (rxn08811; conditional)
  requires: Lysophospholipase (EC 3.1.1.5) OR Lysophospholipase L2 (EC 3.1.1.5)
H2O + 1-Acyl-sn-glycero-3-phosphoglycerol tetradec-7-enoyl <=> H+ + Glycerophosphoglycerol + tetradecenoate (rxn08812; conditional)
  requires: Lysophospholipase (EC 3.1.1.5) OR Lysophospholipase L2 (EC 3.1.1.5)
H2O + 1-Acyl-sn-glycero-3-phosphoglycerol hexadecanoyl <=> H+ + Palmitate + Glycerophosphoglycerol (rxn08813; conditional)
  requires: Lysophospholipase (EC 3.1.1.5) OR Lysophospholipase L2 (EC 3.1.1.5)
H2O + 1-Acyl-sn-glycero-3-phosphoglycerol hexadec-9-enoyl <=> H+ + Glycerophosphoglycerol + hexadecenoate (rxn08814; conditional)
  requires: Lysophospholipase (EC 3.1.1.5) OR Lysophospholipase L2 (EC 3.1.1.5)
H2O + 1-Acyl-sn-glycero-3-phosphoglycerol octadecanoyl <=> H+ + ocdca + Glycerophosphoglycerol (rxn08815; conditional)
  requires: Lysophospholipase (EC 3.1.1.5) OR Lysophospholipase L2 (EC 3.1.1.5)
H2O + 1-Acyl-sn-glycero-3-phosphoglycerol octadec-11-enoyl <=> H+ + Glycerophosphoglycerol + octadecenoate (rxn08816; conditional)
  requires: Lysophospholipase (EC 3.1.1.5) OR Lysophospholipase L2 (EC 3.1.1.5)
H2O + 2-dodecanoyl-sn-glycerol 3-phosphate <=> 2 H+ + Glycerol-3-phosphate + ddca (rxn08817; conditional)
  requires: Lysophospholipase (EC 3.1.1.5) OR Lysophospholipase L2 (EC 3.1.1.5)
H2O + 2-tetradecanoyl-sn-glycerol 3-phosphate <=> 2 H+ + Glycerol-3-phosphate + Myristic acid (rxn08818; conditional)
  requires: Lysophospholipase (EC 3.1.1.5) OR Lysophospholipase L2 (EC 3.1.1.5)
H2O + 2-tetradec-7-enoyl-sn-glycerol 3-phosphate => 2 H+ + Glycerol-3-phosphate + tetradecenoate (rxn08819; conditional)
  requires: Lysophospholipase (EC 3.1.1.5) OR Lysophospholipase L2 (EC 3.1.1.5)
H2O + 2-hexadecanoyl-sn-glycerol 3-phosphate <=> 2 H+ + Glycerol-3-phosphate + Palmitate (rxn08820; conditional)
  requires: Lysophospholipase (EC 3.1.1.5) OR Lysophospholipase L2 (EC 3.1.1.5)
H2O + 2-hexadec-9-enoyl-sn-glycerol 3-phosphate <=> 2 H+ + Glycerol-3-phosphate + hexadecenoate (rxn08821; conditional)
  requires: Lysophospholipase (EC 3.1.1.5) OR Lysophospholipase L2 (EC 3.1.1.5)
H2O + 2-octadecanoyl-sn-glycerol 3-phosphate <=> 2 H+ + Glycerol-3-phosphate + ocdca (rxn08822; conditional)
  requires: Lysophospholipase (EC 3.1.1.5) OR Lysophospholipase L2 (EC 3.1.1.5)
H2O + 2-octadec-11-enoyl-sn-glycerol 3-phosphate <=> 2 H+ + Glycerol-3-phosphate + octadecenoate (rxn08823; conditional)
  requires: Lysophospholipase (EC 3.1.1.5) OR Lysophospholipase L2 (EC 3.1.1.5)
H2O + 2-Acyl-sn-glycero-3-phosphoethanolamine dodecanoyl <=> H+ + Glycerophosphoethanolamine + ddca (rxn08838; conditional)
  requires: Lysophospholipase (EC 3.1.1.5) OR Lysophospholipase L2 (EC 3.1.1.5)
H2O + 2-Acyl-sn-glycero-3-phosphoethanolamine tetradecanoyl <=> H+ + Glycerophosphoethanolamine + Myristic acid (rxn08839; conditional)
  requires: Lysophospholipase (EC 3.1.1.5) OR Lysophospholipase L2 (EC 3.1.1.5)
H2O + 2-Acyl-sn-glycero-3-phosphoethanolamine tetradec-7-enoyl => H+ + Glycerophosphoethanolamine + tetradecenoate (rxn08840; conditional)
  requires: Lysophospholipase (EC 3.1.1.5) OR Lysophospholipase L2 (EC 3.1.1.5)
H2O + 2-Acyl-sn-glycero-3-phosphoethanolamine (n-C16:0) <=> H+ + Palmitate + Glycerophosphoethanolamine (rxn08841; conditional)
  requires: Lysophospholipase (EC 3.1.1.5) OR Lysophospholipase L2 (EC 3.1.1.5)
H2O + 2-Acyl-sn-glycero-3-phosphoethanolamine hexadec-9-enoyl <=> H+ + Glycerophosphoethanolamine + hexadecenoate (rxn08842; conditional)
  requires: Lysophospholipase (EC 3.1.1.5) OR Lysophospholipase L2 (EC 3.1.1.5)
H2O + 2-Acyl-sn-glycero-3-phosphoethanolamine (n-C18:0) <=> H+ + Glycerophosphoethanolamine + ocdca (rxn08843; conditional)
  requires: Lysophospholipase (EC 3.1.1.5) OR Lysophospholipase L2 (EC 3.1.1.5)
H2O + 2-Acyl-sn-glycero-3-phosphoethanolamine octadec-11-enoyl <=> H+ + Glycerophosphoethanolamine + octadecenoate (rxn08844; conditional)
  requires: Lysophospholipase (EC 3.1.1.5) OR Lysophospholipase L2 (EC 3.1.1.5)
H2O + 2-Acyl-sn-glycero-3-phosphoglycerol dodecanoyl <=> H+ + ddca + Glycerophosphoglycerol (rxn08845; conditional)
  requires: Lysophospholipase (EC 3.1.1.5) OR Lysophospholipase L2 (EC 3.1.1.5)
H2O + 2-Acyl-sn-glycero-3-phosphoglycerol tetradecanoyl <=> H+ + Glycerophosphoglycerol + Myristic acid (rxn08846; conditional)
  requires: Lysophospholipase (EC 3.1.1.5) OR Lysophospholipase L2 (EC 3.1.1.5)
H2O + 2-Acyl-sn-glycero-3-phosphoglycerol tetradec-7-enoyl => H+ + Glycerophosphoglycerol + tetradecenoate (rxn08847; conditional)
  requires: Lysophospholipase (EC 3.1.1.5) OR Lysophospholipase L2 (EC 3.1.1.5)
H2O + 2-Acyl-sn-glycero-3-phosphoglycerol hexadecanoyl <=> H+ + Palmitate + Glycerophosphoglycerol (rxn08848; conditional)
  requires: Lysophospholipase (EC 3.1.1.5) OR Lysophospholipase L2 (EC 3.1.1.5)
H2O + 2-Acyl-sn-glycero-3-phosphoglycerol hexadec-9-enoyl <=> H+ + Glycerophosphoglycerol + hexadecenoate (rxn08849; conditional)
  requires: Lysophospholipase (EC 3.1.1.5) OR Lysophospholipase L2 (EC 3.1.1.5)
H2O + 2-Acyl-sn-glycero-3-phosphoglycerol octadecanoyl <=> H+ + ocdca + Glycerophosphoglycerol (rxn08850; conditional)
  requires: Lysophospholipase (EC 3.1.1.5) OR Lysophospholipase L2 (EC 3.1.1.5)
H2O + 2-Acyl-sn-glycero-3-phosphoglycerol octadec-11-enoyl <=> H+ + Glycerophosphoglycerol + octadecenoate (rxn08851; conditional)
  requires: Lysophospholipase (EC 3.1.1.5) OR Lysophospholipase L2 (EC 3.1.1.5)
H2O [inside] + ATP [inside] + Heme [outside] => ADP [inside] + Phosphate [inside] + Heme [inside] + H+ [inside] (rxn05148; conditional)
  requires: Heme ABC type transporter HtsABC, permease protein HtsC AND Heme ABC type transporter HtsABC, heme-binding protein AND Heme ABC type transporter HtsABC, permease protein HtsB
H2O [inside] + ATP [inside] + Choline [outside] => ADP [inside] + Phosphate [inside] + H+ [inside] + Choline [inside] (rxn05159; conditional)
  requires: (Osmotically activated L-carnitine/choline ABC transporter, substrate-binding protein OpuCC AND Osmotically activated L-carnitine/choline ABC transporter, ATP-binding protein OpuCA AND Osmotically activated L-carnitine/choline ABC transporter, permease protein OpuCD AND Osmotically activated L-carnitine/choline ABC transporter, permease protein OpuCB) OR Choline ABC transport system, ATP-binding protein OpuBA OR Choline transporter, permease protein
H2O [inside] + ATP [inside] + Carnitine [outside] => ADP [inside] + Phosphate [inside] + H+ [inside] + Carnitine [inside] (rxn05180; conditional)
  requires: Osmotically activated L-carnitine/choline ABC transporter, substrate-binding protein OpuCC AND Osmotically activated L-carnitine/choline ABC transporter, ATP-binding protein OpuCA AND Osmotically activated L-carnitine/choline ABC transporter, permease protein OpuCD AND Osmotically activated L-carnitine/choline ABC transporter, permease protein OpuCB
H2O [inside] + ATP [inside] + Choline sulfate [outside] => ADP [inside] + Phosphate [inside] + H+ [inside] + Choline sulfate [inside] (rxn05184; conditional)
  requires: (Osmotically activated L-carnitine/choline ABC transporter, substrate-binding protein OpuCC AND Osmotically activated L-carnitine/choline ABC transporter, ATP-binding protein OpuCA AND Osmotically activated L-carnitine/choline ABC transporter, permease protein OpuCD AND Osmotically activated L-carnitine/choline ABC transporter, permease protein OpuCB) OR Choline ABC transport system, ATP-binding protein OpuBA
H2O [inside] + ATP [inside] + crotonobetaine [outside] => ADP [inside] + Phosphate [inside] + H+ [inside] + crotonobetaine [inside] (rxn05192; conditional)
  requires: Glycine betaine ABC transport system, permease protein OpuAB AND Glycine betaine ABC transport system, glycine betaine-binding protein OpuAC AND Glycine betaine ABC transport system, ATP-binding protein OpuAA (EC 3.6.3.32)
H2O [inside] + ATP [inside] + Butyro-betaine [outside] => ADP [inside] + Phosphate [inside] + H+ [inside] + Butyro-betaine [inside] (rxn05193; conditional)
  requires: Glycine betaine ABC transport system, permease protein OpuAB AND Glycine betaine ABC transport system, glycine betaine-binding protein OpuAC AND Glycine betaine ABC transport system, ATP-binding protein OpuAA (EC 3.6.3.32)
L-Glutamine [outside] + Na+ [outside] <=> L-Glutamine [inside] + Na+ [inside] (rxn05216; conditional)
  requires: Sodium/glutamine symporter glnT
H2O [inside] + ATP [inside] + ARSENOBETAINE [outside] => ADP [inside] + Phosphate [inside] + H+ [inside] + ARSENOBETAINE [inside] (rxn05504; conditional)
  requires: Glycine betaine ABC transport system, permease protein OpuAB AND Glycine betaine ABC transport system, glycine betaine-binding protein OpuAC AND Glycine betaine ABC transport system, ATP-binding protein OpuAA (EC 3.6.3.32)
H+ [outside] + ARSENOBETAINE [outside] <=> H+ [inside] + ARSENOBETAINE [inside] (rxn05505; conditional)
  requires: Glycine betaine transporter OpuD
L-Glutamate [outside] + GABA [inside] <=> L-Glutamate [inside] + GABA [outside] (rxn10136; conditional)
  requires: Probable glutamate/gamma-aminobutyrate antiporter